Organism: Mus musculus

Receptors in cell-cell communication lists:
- Ace2 (Angiotensin-converting enzyme 2): listed by ConnectomeDB2025; inferred from the human pair; PMID 39443717

Ligand: Lsr
Protein name: Lipolysis-stimulated lipoprotein receptor